4-methoxy-3-indolylmethylisothiocyanate-glutathione (cpd26655) in ModelSEED biochemistry

formula C21H25N5O7S2, charge -2, mass 525.0; SMILES COc1cccc2[nH]cc(C[N-]C(=S)SC[C@H](NC(=O)CC[C@H]([NH3+])C(=O)[O-])C(=O)NCC(=O)[O-])c12; InChIKey ZPINELAVXZEJBB-JSGCOSHPSA-L

Synonyms: (glutathion-S-yl)-4-methoxy-3-indolylmethylisothiocyanate

MetaCyc CPDQT-435

Formed in:
- GSH + 4-methoxy-3-indolylmethylisothiocyanate <=> H+ + 4-methoxy-3-indolylmethylisothiocyanate-glutathione (rxn27085)
Consumed in:
- 2 H2O + 4-methoxy-3-indolylmethylisothiocyanate-glutathione <=> L-Glutamate + Glycine + 2-thioxo1,3-thiazolidine-4-carboxylate + 4-methoxy-3-indolylmethylamine (rxn27086)